Tetrahydrofolate interconversion in Bifidobacterium longum subsp. infantis (strain ATCC 15697 / DSM 20088 / JCM 1222 / NCTC 11817 / S12)

Class: One-carbon metabolism

Member: Bifunctional protein FolD, gene folD (Blon_1755), UniProt B7GT00, EC 1.5.1.5, 3.5.4.9
  (6R)-5,10-methylene-5,6,7,8-tetrahydrofolate + NADP(+) = (6R)-5,10-methenyltetrahydrofolate + NADPH [RHEA:22812]
  (6R)-5,10-methenyltetrahydrofolate + H2O = (6R)-10-formyltetrahydrofolate + H(+) [RHEA:23700]
  Evidence for the pathway: by sequence model
Member: Serine hydroxymethyltransferase, gene glyA (BLIJ_1912), UniProt B7GTL3, EC 2.1.2.1
  (6R)-5,10-methylene-5,6,7,8-tetrahydrofolate + glycine + H2O = (6S)-5,6,7,8-tetrahydrofolate + L-serine [RHEA:15481]
  Cofactors: pyridoxal 5'-phosphate
  Location: Cytoplasm
  Function: Catalyzes the reversible interconversion of serine and glycine with tetrahydrofolate (THF) serving as the one-carbon carrier. This reaction serves as the major source of one-carbon groups required for the biosynthesis of purines, thymidylate, methionine, and other important biomolecules. Also exhibits THF-independent aldolase activity toward beta-hydroxyamino acids, producing glycine and aldehydes, via a retro-aldol mechanism.
  Evidence for the pathway: by sequence model
